Organism: Homo sapiens

Regulation collected from pathway and interaction resources:
1. ATM (Serine-protein kinase ATM) acts on [this gene product] [SPIKE; PMID 17525332]
2. EPAS1 (Endothelial PAS domain-containing protein 1) regulates transcription of [this gene product] [PAZAR, ReMap, DoRothEA confidence B; PMID 20061373]
3. FOXP3 (Forkhead box protein P3) regulates transcription of [this gene product] [HTRIdb; PMID 20554955]
4. Transcription factors without a cited paper, each regulates transcription of [this gene product]: E2F1 [PAZAR, ReMap, RegNetwork, TRED, DoRothEA confidence A]

Intercellular roles and location: intracellular

Target: ZNF292
Identifier: O60281
Protein name: Zinc finger protein 292